Reaction: (2E,7Z,10Z,13Z)-tetradecatetraenoyl-CoA = (3E,7Z,10Z,13Z)-tetradecatetraenoyl-CoA
Not balanced or not checked.
Compounds:
- (2E,7Z,10Z,13Z)-tetradecatetraenoyl-CoA (MNXM1094253; biggM:td271013coa)
- (3E,7Z,10Z,13Z)-tetradecatetraenoyl-CoA (MNXM1094256; biggM:td371013coa)

The same reaction in each source database:
- BiGG: (2E,7Z,10Z,13Z)-tetradecatetraenoyl-CoA = (3E,7Z,10Z,13Z)-tetradecatetraenoyl-CoA

Names: Delta-3(Z)-Delta-2(E)-enoyl-CoA isomerase (14:4(3E,7Z,10Z,13Z))

Source identifiers: BiGG ECOAI144_3E7Z10Z13Z_m
MetaNetX MNXR156122
